CX3CR1: pathway-derived functional interactions
Reactome functional interaction network. Organism: Homo sapiens.

CX3CR1 is acted on by [activation] AGRN, FURIN, GPC1, GPC2, GPC3, GPC4, GPC5, GPC6, HSPG2, SDC1, SDC2, SDC3, SDC4.
CX3CR1 is functionally linked, without direction, to [same complex, shared input] CX3CL1, GNAI1, GNAI2, GNAI3, GNAT3, GNB1, GNG2, NCL.
CX3CR1 is inhibited by (-) [inhibition] GPSM1, GPSM3.